Candidate Homo sapiens genes, from OCR of the figure and alias matching: CTNNB1, LEF1, CCND1, VEGFA
Candidate Mus musculus genes, from OCR of the figure and alias matching: Ctnnb1, Lef1, Ccnd1, Vegfa

Caption: Graphical abstract of the therapeutic effects of tFNAs in diabetic wound healing (created with BioRender.com, Agreement number: AO23WPVP88)
Paper: Tetrahedral framework nucleic acids promote diabetic wound healing via the Wnt signalling pathway. Zejing Wang, et al. Cell Prolif. 2022 Nov;55(11):e13316. PMC9628242, F6
Pathway figure: Tetrahedral framework nucleic acids promote diabetic wound healing via the Wnt signalling pathway
